Enzyme: gingipain R
EC 3.4.22.37
Class: Hydrolases > Acting on peptide bonds (peptidases) > Cysteine endopeptidases
Also called: Arg-gingipain; gingipain-1; argingipain; Arg-gingivain-55 proteinase; Arg-gingivain-70 proteinase; Arg-gingivain-75 proteinase; arginine-specific cysteine protease; arginine-specific gingipain; arginine-specific gingivain; RGP-1; RGP

Reaction
* Hydrolysis of proteins and small molecule substrates, with a preference for Arg in P1

Comment
* A secreted endopeptidase from the bacterium Porphyromonas gingivalis. Strongly activated by glycine [1], and stabilized by Ca2+. Precursor molecule contains a hemagglutinin domain [2,3]. Misleadingly described in some literature as "trypsin-like", being a cysteine peptidase, type example of peptidase family C25.

Orthologs
* gingipain R (rgpA_B, K08589)

History
* EC 3.4.22.37 created 1996

References
* Chen Z et al. Purification and characterization of a 50-kDa cysteine proteinase (gingipain) from Porphyromonas gingivalis. J Biol Chem 267:18896-901 (1992) PMID:1527017
* Kirszbaum L et al. Complete nucleotide sequence of a gene prtR of Porphyromonas gingivalis W50 encoding a 132 kDa protein that contains an arginine-specific thiol endopeptidase domain and a haemagglutinin domain. Biochem Biophys Res Commun 207:424-31 (1995) PMID:7857299
* Pavloff N et al. Molecular cloning and structural characterization of the Arg-gingipain proteinase of Porphyromonas gingivalis. Biosynthesis as a proteinase-adhesin polyprotein. J Biol Chem 270:1007-10 (1995) PMID:7836351
